Relations of Homo sapiens ENTHD1 in Comparative Toxicogenomics Database, through Pathway Commons

ENTHD1 is affected by Aflatoxin B2 alpha [PMID 30157460]; aflatoxin B1 [PMID 27153756]; benzo[a]pyrene [PMID 27901495]; valproic acid [PMID 29154799].